para-substituted 2-methoxyphenol:oxygen oxidoreductase (ortho-quinone-forming)
KEGG reaction R13519

Equation:
para-Substituted 2-methoxyphenol + Oxygen <=> meta-Substituted 3-methoxy-1,2-benzoquinone + H2O

Compounds:
H2O (C00001, H2O)
Oxygen (C00007, O2)
para-Substituted 2-methoxyphenol (C23050)
meta-Substituted 3-methoxy-1,2-benzoquinone (C23056, C7H5O3R)

Enzymes:
ortho-methoxyphenolase (EC 1.14.18.13)
